EC 2.3.1.10: hydrogen-sulfide S-acetyltransferase

Class: Transferases (EC 2.-.-.-) > Acyltransferases (EC 2.3.-.-) > Transferring groups other than amino-acyl groups (EC 2.3.1.-)
Reaction catalysed:
- hydrogen sulfide + acetyl-CoA = thioacetate + CoA
Rhea reactions: hydrogen sulfide + acetyl-CoA = thioacetate + CoA (RHEA:16625)
